Innate Immune Signaling and Alcohol Use Disorders.
Innate Immune Signaling and Alcohol Use Disorders. Leon G. Coleman, et al. Handb Exp Pharmacol. 2018;248:369-396. PMC6120815, Figure 1

Selected immune signaling pathways that are involved in alcohol use pathologies are illustrated. (A) The three primary neuroimmune cell types-microglia, astrocytes, and neurons-are illustrated with selected immune receptors that are relevant to alcohol use disorders. Several TLRs are implicated in microglial and astrocyte activation including TLRs2–4 and 7. Microglia also contain the IL-1β receptor (IL-1R) and interferon (IFN) receptors. Astrocytes contain TLRs2–4 as well as IFN receptors. Neurons have TLR3 and 7 responses in the context of alcohol use disorders, as well as the MCP-1 receptor (CCR2) and IFN receptors. (B) Simplified versions of the signaling cascades for immune receptors that are relevant to alcoholism are shown. The TLR7 pathway, has been shown to be involved in alcoholic hippocampal neurodegeneration, and can lead to IFN gene induction via IRF7 as well as NFκB mediated immune gene induction. Both the IL-1R and surface TLRs such as TLR4 share the same downstream signaling pathway leading to NFκB mediated immune gene induction. The chemokine MCP-1 regulates ethanol self-administration and is a G-protein coupled receptor that can result in AP-1 mediated immune gene induction, NFκB activation, or neuronal plasticity via CREB signaling. The interferon receptors (IFN) are on all three cell types and are associated with depressive phenotypes. These activate the JAK/STAT signaling pathway to result in interferon response gene expression. See References: [, , , , , , –]

Candidate Homo sapiens genes, from OCR of the figure and alias matching: HMGB1, IFNG, TLR4, CCR2, TRAF6, TLR7, IRF7
